ABAT (Homo sapiens): relations recorded in KEGG
The pairs below are inferred automatically from reactions and complexes. Any citations are for those, not for the pair itself.

ABAT catalyses a step that follows the step catalysed by GGH; KYAT3; LDHD; NFS1; NIT2; NPL; OPLAH [PMID 21651516].
ABAT catalyses a step that precedes the step catalysed by AARS2; BBOX1 [PMID 9753662]; L2HGDH; PLOD1; PLOD2; PLOD3; TMLHE [PMID 11431483].